IL-32-induced signaling pathway activation in macrophages
The Biology and Role of Interleukin-32 in Tuberculosis. Wu Li, et al. J Immunol Res. 2018;2018:1535194. PMC6217754, Figure 1

Endogenous IL-32-induced signaling pathway activation in macrophages and the potential roles of this pathway in M. tuberculosis infection.

Candidate Homo sapiens genes, from OCR of the figure and alias matching: IL32, STAT3, MT-CO2, CXCL2, IL16, CXCL1
